Pathway: GMP biosynthesis via salvage pathway
Organism: Shigella sonnei (strain Ss046)

Class: Purine metabolism

Sub-pathway: GMP from guanine
Step 1 of 1: Xanthine-guanine phosphoribosyltransferase, gene gpt (SSON_0280), UniProt Q3Z599, EC 2.4.2.-, 2.4.2.22
  guanine + 5-phospho-alpha-D-ribose 1-diphosphate => GMP + diphosphate [RHEA:25424]
  xanthine + 5-phospho-alpha-D-ribose 1-diphosphate => XMP + diphosphate [RHEA:10800]
  hypoxanthine + 5-phospho-alpha-D-ribose 1-diphosphate => IMP + diphosphate [RHEA:17973]
  Cofactors: Mg(2+)
  Location: Cell inner membrane; Peripheral membrane protein
  Function: Purine salvage pathway enzyme that catalyzes the transfer of the ribosyl-5-phosphate group from 5-phospho-alpha-D-ribose 1-diphosphate (PRPP) to the N9 position of the 6-oxopurines guanine and xanthine to form the corresponding ribonucleotides GMP (guanosine 5'-monophosphate) and XMP (xanthosine 5'-monophosphate), with the release of PPi. To a lesser extent, also acts on hypoxanthine.
  Evidence for the pathway: by sequence model
